Pathway figure: Intrinsic antibody-dependent enhancement of microbial infection in macrophages: disease regulation by immune complexes
Paper: Intrinsic antibody-dependent enhancement of microbial infection in macrophages: disease regulation by immune complexes. Scott B Halstead, et al. Lancet Infect Dis. ;10(10):712-722. PMC3057165, Figure 2
Text mining of the figure suggests these Homo sapiens genes: IFNA2, IFNA10, IFNA6, IFNA1, CISH, IFNA16, IFNA5, IFNB1, IFNA14, IFNK, IFNA21, IFNA4, IFNA8, IFNA13, IFNW1, IFNA7, IFNA17

Caption: Attachment and entry of infectious virus–antibody complexes into Fc receptor-bearing cells results in increased production of virus by inhibition of type I interferon and production of proinflammatory cytokines. Additionally, interleukin-10 biosynthesis is activated, stimulating members of the suppressor of cytokine signalling (SOCS) family, which results in suppression of the Janus kinase–signal transducer and activator of transcription (JAK–STAT) signalling pathway and bias towards a Th2 response. By contrast, infection by naked virus via virus-specific receptor signals through pattern recognition receptor (PRRs) produces intracellular antiviral molecules. ADE=antibody-dependent enhancement. Th2=T helper 2. DENV=dengue virus.
